Farnesyl diphosphate biosynthesis in Fusarium fujikuroi (Bakanae and foot rot disease fungus) (Gibberella fujikuroi)

Class: Isoprenoid biosynthesis

Sub-pathway: farnesyl diphosphate from geranyl diphosphate and isopentenyl diphosphate
Step 1 of 1: Farnesyl pyrophosphate synthase, gene FPPS, UniProt Q92235, EC 2.5.1.10, 2.5.1.1
  isopentenyl diphosphate + dimethylallyl diphosphate = (2E)-geranyl diphosphate + diphosphate [RHEA:22408]
  isopentenyl diphosphate + (2E)-geranyl diphosphate = (2E,6E)-farnesyl diphosphate + diphosphate [RHEA:19361]
  Cofactors: Mg(2+)
  Location: Cytoplasm
Step 1 of 1: Geranylgeranyl pyrophosphate synthase, gene GGS, UniProt Q92236, EC 2.5.1.-, 2.5.1.1, 2.5.1.29, 2.5.1.10
  isopentenyl diphosphate + dimethylallyl diphosphate = (2E)-geranyl diphosphate + diphosphate [RHEA:22408]
  isopentenyl diphosphate + (2E)-geranyl diphosphate = (2E,6E)-farnesyl diphosphate + diphosphate [RHEA:19361]
  isopentenyl diphosphate + (2E,6E)-farnesyl diphosphate = (2E,6E,10E)-geranylgeranyl diphosphate + diphosphate [RHEA:17653]
  Cofactors: Mg(2+)
  Location: Cytoplasm
